Avermectin A1a aglycone + dTDP-L-oleandrose <=> Avermectin A1a monosaccharide + dTDP
KEGG reaction R06490

[Equation]
Avermectin A1a aglycone + dTDP-L-oleandrose <=> Avermectin A1a monosaccharide + dTDP

[Compounds]
dTDP (C00363, C10H16N2O11P2)
dTDP-L-oleandrose (C11921, C17H28N2O14P2)
Avermectin A1a aglycone (C11980, C35H50O8)
Avermectin A1a monosaccharide (C11982, C42H62O11)

[Substrate-product pairs]
dTDP / dTDP-L-oleandrose (RC00005)
Avermectin A1a aglycone / Avermectin A1a monosaccharide (RC00049)

[Pathways]
Biosynthesis of 12-, 14- and 16-membered macrolides (map00522)
Metabolic pathways (map01100)
Biosynthesis of secondary metabolites (map01110)

[Modules]
Avermectin biosynthesis, 2-methylbutanoyl-CoA/isobutyryl-CoA => 6,8a-Seco-6,8a-deoxy-5-oxoavermectin 1a/1b aglycone => avermectin A1a/B1a/A1b/B1b (M00777)

[Enzymes]
(EC 2.4.1.-)

[Orthologs]
dTDP-L-oleandrosyltransferase (aveBI, K14375)

[Comment]
glycosyl transferase,AveB1
